Pathway figure: This figure illustrates the role of the APC gene within the Wnt signaling pathway and its significance as a cancer biomarker
Paper: Wnt signaling in cancer: from biomarkers to targeted therapies and clinical translation. Muhammad Tufail, et al. Mol Cancer. 2025;24(NA). PMC11963613, F1
Automatic matches of the figure's words to Homo sapiens gene names (unchecked): LRP5, LRP6, CTNNB1, APC

Caption: This figure illustrates the role of the APC gene within the Wnt signaling pathway and its significance as a cancer biomarker. It begins by depicting the normal Wnt signaling process, highlighting the sequential activation of Wnt ligands, receptors, and the downstream destruction complex. A key focus is on the APC destruction complex, showing its role in regulating β-catenin levels under normal conditions. The figure also demonstrates how APC gene mutations disrupt this complex, leading to the abnormal accumulation of β-catenin, a critical event in cancer initiation and progression
